# 13-HODE
Organism: Homo sapiens

Receptors in cell-cell communication lists:
1. PPARG (Peroxisome proliferator-activated receptor gamma): listed by MetaLinksDB; metabolite binding; score 996; metabolite inhibition; metabolite activation
2. RXRA (Retinoic acid receptor RXR-alpha): listed by MetaLinksDB; metabolite binding; score 907